Organism: Bos taurus
Type: enzyme
General function: Energy production and conversion
Specific function: Mitochondrial membrane ATP synthase (F(1)F(0) ATP synthase or Complex V) produces ATP from ADP in the presence of a proton gradient across the membrane which is generated by electron transport complexes of the respiratory chain. F-type ATPases consist of two structural domains, F(1) - containing the extramembraneous catalytic core, and F(0) - containing the membrane proton channel, linked together by a central stalk and a peripheral stalk. During catalysis, ATP turnover in the catalytic domain of F(1) is coupled via a rotary mechanism of the central stalk subunits to proton translocation. Part of the complex F(1) domain and of the central stalk which is part of the complex rotary element. Rotation of the central stalk against the surrounding alpha(3)beta(3) subunits leads to hydrolysis of ATP in three separate catalytic sites on the beta subunits.

Associated metabolites:
Hydrogen

Protein: ATP synthase subunit delta, mitochondrial (gene ATP5D, UniProt P05630, BMDBP00763)